Pathway figure: Manduca sexta serpin-5 regulates prophenoloxidase activation and the Toll signaling pathway by inhibiting hemolymph proteinase HP6
Paper: Manduca sexta serpin-5 regulates prophenoloxidase activation and the Toll signaling pathway by inhibiting hemolymph proteinase HP6. Chunju An, et al. Insect Biochem Mol Biol. ;40(9):683-689. PMC2933306, F6
Possible Homo sapiens genes, matched automatically to the figure's text: MFAP1, RP9, TRHDE

Caption: Arrows indicate activation of downstream components or steps. Dashed arrows indicate potentially more than one step. Arrows labeled with “?” indicate steps that have not been experimentally verified. Regulation of proteinases by serpins is indicated. A dotted line represents weak inhibition of HP6 by serpin-4.
